MNXR99678: (Gal)2 (GalNAc)1 (Glc)1 (GlcNAc)1 (LFuc)2 (Cer)1 exchange

Reaction: (Gal)2 (GalNAc)1 (Glc)1 (GlcNAc)1 (LFuc)2 (Cer)1 (MNXM1104469) [side 1] = (Gal)2 (GalNAc)1 (Glc)1 (GlcNAc)1 (LFuc)2 (Cer)1 (MNXM1104469) [side 2]
Mass and charge balanced. Transport between compartments.
Compounds:
- (Gal)2 (GalNAc)1 (Glc)1 (GlcNAc)1 (LFuc)2 (Cer)1 (MNXM1104469; biggM:fucacgalfucgalacglcgalgluside_hs), C65H112N3O36*, charge 0, SMILES [*]C(=O)N[C@@H](CO[C@@H]1O[C@H](CO)[C@@H](O[C@@H]2O[C@H](CO)[C@H](O)[C@H](O[C@@H]3O[C@H](CO)[C@@H](O[C@@H]4O[C@@H](C)[C@@H](O)[C@@H](O)[C@@H]4O)[C@H](O[C@@H]4O[C@H](CO)[C@H](O)[C@H](O[C@H]5O[C@H](CO)[C@H](O)[C@H](O)[C@H]5NC(C)=O)[C@H]4O[C@@H]4O[C@@H](C)[C@@H](O)[C@@H](O)[C@@H]4O)[C@H]3NC(C)=O)[C@H]2O)[C@H](O)[C@H]1O)[C@H](O)/C=C/CCCCCCCCCCCCC

The same reaction in each source database:
- BiGG EX_fucacgalfucgalacglcgalgluside_hs_e ((Gal)2 (GalNAc)1 (Glc)1 (GlcNAc)1 (LFuc)2 (Cer)1 exchange): (Gal)2 (GalNAc)1 (Glc)1 (GlcNAc)1 (LFuc)2 (Cer)1 [model boundary] = (Gal)2 (GalNAc)1 (Glc)1 (GlcNAc)1 (LFuc)2 (Cer)1 [extracellular]
- BiGG FUCACGALFUCGALACGLCGALGLUSIDEte (Blood group intracellular transport): (Gal)2 (GalNAc)1 (Glc)1 (GlcNAc)1 (LFuc)2 (Cer)1 [cytosol] = (Gal)2 (GalNAc)1 (Glc)1 (GlcNAc)1 (LFuc)2 (Cer)1 [extracellular]
- BiGG FUCACGALFUCGALACGLCGALGLUSIDEtg (Blood group intracellular transport): (Gal)2 (GalNAc)1 (Glc)1 (GlcNAc)1 (LFuc)2 (Cer)1 [cytosol] = (Gal)2 (GalNAc)1 (Glc)1 (GlcNAc)1 (LFuc)2 (Cer)1 [Golgi]
